IFNA6: pathway-derived functional interactions
Reactome functional interaction network. Organism: Homo sapiens.

- IFNA6 acts on [activation, catalysis, inhibition, same complex, shared input] IFNAR2, JAK1, STAT2.
- IFNA6 acts on [catalysis, inhibition, same complex, shared input] IFNAR1, TYK2.
- IFNA6 acts on and is acted on by [catalysis, shared input] IFNA1, IFNA10, IFNA14, IFNA16, IFNA17, IFNA2, IFNA21, IFNA4, IFNA5, IFNA7, IFNA8, IFNB1.
- IFNA6 acts on and is inhibited (-) by [catalysis, inhibition, same complex, shared input] STAT1.
- IFNA6 is acted on by [catalysis] PTPN1.
- IFNA6 is functionally linked, without direction, to [catalysis, inhibition] PTPN11, PTPN6.
- IFNA6 is functionally linked, without direction, to [same complex, same reaction, shared input] SOCS1, SOCS3.
- IFNA6 is functionally linked, without direction, to [same reaction] FOS, JUN, NFATC1, NFATC2, NFATC3.
- IFNA6 is inhibited by (-) [inhibition] RPS27A, UBA52, UBB, UBC.